A compound

## Properties
- Formula: C26H30O15
- Exact mass: 582.1585
- Mol weight: 582.5074

Name of this compound: Asperuloside tetraacetate
KEGG compound C11655

## Comment
- Asperuloside

## Cross-references
- PubChem: 13820
- ChEBI: 2882
- NIKKAJI: J2.775.750B
